Recon3D flux-consistent model: Thiamine metabolism
Organism: Homo sapiens
6 reactions and 2 genes.

- H2O + Thiamine Diphosphate => H+ + Orthophosphate + Thiamin Monophosphate in the mitochondrion. Thiamin Pyrophosphatase, Mitochondrial (EC 3.6.1.15), no gene assigned. PMID 9755848.
- H2O + Thiamine Diphosphate => H+ + Orthophosphate + Thiamin Monophosphate in the cytosol. Thiamin Pyrophosphatase (EC 3.6.1.15), no gene assigned. PMID 2171493, 8522961. _01-25-05 IT AMF
- H2O + Thiamin Monophosphate => Orthophosphate + Thiamin in the cytosol. Thiamin Phosphatase (EC 3.1.3.2), no gene assigned. PMID 11997266, 8522961. EC 3.1.3.- NCD
- ATP + Thiamin => H+ + AMP + Thiamine Diphosphate in the cytosol. Thiamin Pyrophosphokinase (Ec 2.7.6.2), encoded by TPK1.
- ATP + Thiamine Diphosphate => ADP + Thiamine-Triphosphate in the cytosol. Thiamine-Diphosphate Kinase (EC 2.7.6.2), no gene assigned. PMID 8522961. also EC 2.7.6.2 - NCD
- H2O + Thiamine-Triphosphate => H+ + Orthophosphate + Thiamine Diphosphate in the cytosol. Thiamine-Triphosphatase (EC 3.6.1.28), encoded by THTPA. PMID 15109578, 8522961.